# ARF6
Organism: Homo sapiens
Identifier: P62330
Protein name: ADP-ribosylation factor 6

Regulation collected from pathway and interaction resources:
1. CYTH2 (Cytohesin-2) activates ARF6 [BioGRID, HINT, HPRD, KEGG-MEDICUS, SIGNOR, SPIKE, Wang; PMID 9417041, 17846866, 14565977, 16189514]
2. ASAP2 (Arf-GAP with SH3 domain, ANK repeat and PH domain-containing protein 2) activates ARF6 [HPRD, SIGNOR, Wang; PMID 10022920, 10749932]
3. EGFR (Epidermal growth factor receptor) activates ARF6 [Lit-BM-17, Wang; PMID 20029029, 24797263]
4. ASAP3 (Arf-GAP with SH3 domain, ANK repeat and PH domain-containing protein 3) activates ARF6 [HPRD, Wang; PMID 16737952]
5. CUL1+RBX1+SKP1 complex inhibits ARF6 [SIGNOR; PMID 18094045]
6. CYTH3 (Cytohesin-3) activates ARF6 [HINT, KEGG-MEDICUS, Wang; PMID 23940353]
7. FBXO8 (F-box only protein 8) inhibits ARF6 [SIGNOR, Wang; PMID 18094045]
8. GIT1 (ARF GTPase-activating protein GIT1) activates (majority of sources) or inhibits ARF6 [SIGNOR, Wang; PMID 39000072]
9. IQSEC1 (IQ motif and SEC7 domain-containing protein 1) activates ARF6 [BioGRID, Wang; PMID 11226253]
10. IQSEC2 (IQ motif and SEC7 domain-containing protein 2) activates ARF6 [SIGNOR; PMID 18164504]
11. USP6 (Ubiquitin carboxyl-terminal hydrolase 6) activates ARF6 [SIGNOR; PMID 15509780]
12. Signalling regulators without a cited paper, each inhibits ARF6: ACAP1, ACAP2, ADAP1, ARAP2, ARAP3, EFNA1, EPHA2, ITGA4, ITGB1, NCK1, PXN [Wang]
13. Signalling regulators without a cited paper, each activates ARF6: ADRB2, AGTR1, EPHB2, GNA11, GNA14, GNA15, GNAQ, ITGA2B, ITGB3, LHCGR, MAPK3, MET, PIK3CA, PIK3R1, PSD, SRC, TSHR [Wang]; ASAP1 [KEGG, Wang]; CYTH1, CYTH4 [KEGG-MEDICUS]; MYCBPAP, PAPOLA, RALBP1, REG3A, RIPK1 [KEGG]
14. FOXP3 (Forkhead box protein P3) regulates transcription of ARF6 [HTRIdb; PMID 20554955]
15. HIF1A (Hypoxia-inducible factor 1-alpha) regulates transcription of ARF6 [HTRIdb; PMID 19828020]
16. SP1 (Transcription factor Sp1) induces transcription of ARF6 [TRRUST, DoRothEA confidence D; PMID 19642173]
17. hsa-miR-127 targets the mRNA of ARF6 [miRTarBase; PMID 35678943]
18. hsa-miR-128a targets the mRNA of ARF6 [miRTarBase; PMID 32058631]
19. hsa-miR-145 targets the mRNA of ARF6 [miRTarBase; PMID 25253741]
20. Binding partners, no direction known: AP3D1 [HPRD, SPIKE; PMID 11926829, 16189514]; ARFIP2 [HINT, HPRD, Lit-BM-17, SPIKE; PMID 11478794, 9312003, 16189514]; ARRB1 [HPRD, SPIKE; PMID 11533043, 11867621, 16189514]; ARRB2 [HPRD, SPIKE; PMID 11533043, 11867621, 16189514]; DCTN1 [SPIKE, Wang; PMID 17145710]; EXOC5 [HPRD, Lit-BM-17, SPIKE; PMID 14662749, 16713569]; GGA1 [HINT, InnateDB; PMID 11950392, 22170068, 23603394]; KIF23 [BioGRID, IntAct, Lit-BM-17; PMID 22522702, 22580824]; RAB11FIP3 [HINT, HPRD; PMID 16148947, 17030804, 18685082, 11535061]; SPAG9 [HINT, InnateDB, IntAct, Lit-BM-17, Wang; PMID 19644450, 19211056]

Intercellular roles and location: intracellular, ligand, plasma membrane
SIGNOR pathways: Macropinocytosis 
NetPath pathways: Thyroid-stimulating hormone (TSH)